Lipopolysaccharide biosynthesis in Haemophilus ducreyi (strain 35000HP / ATCC 700724)

Class: Bacterial outer membrane biogenesis

Member: 2-dehydro-3-deoxyphosphooctonate aldolase, gene kdsA (HD_0857), UniProt Q7VMV6, EC 2.5.1.55
  D-arabinose 5-phosphate + phosphoenolpyruvate + H2O = 3-deoxy-alpha-D-manno-2-octulosonate-8-phosphate + phosphate [RHEA:14053]
  Location: Cytoplasm
  Evidence for the pathway: by sequence model
Member: 3-deoxy-manno-octulosonate cytidylyltransferase, gene kdsB (HD_0334), UniProt Q7VNY6, EC 2.7.7.38
  3-deoxy-alpha-D-manno-oct-2-ulosonate + CTP = CMP-3-deoxy-beta-D-manno-octulosonate + diphosphate [RHEA:23448]
  Location: Cytoplasm
  Function: Activates KDO (a required 8-carbon sugar) for incorporation into bacterial lipopolysaccharide in Gram-negative bacteria.
  Evidence for the pathway: by sequence model
